A KEGG ortholog group

[Reactions catalysed]
- 2-Methyl-6-phytylquinol + S-Adenosyl-L-methionine <=> 2,3-Dimethyl-5-phytylquinol + S-Adenosyl-L-homocysteine (R07501)
- S-Adenosyl-L-methionine + 2-Methyl-6-solanyl-1,4-benzoquinol <=> S-Adenosyl-L-homocysteine + Plastoquinol-9 (R10709)
- S-Adenosyl-L-methionine + 6-Geranylgeranyl-2-methylbenzene-1,4-diol <=> S-Adenosyl-L-homocysteine + 6-Geranylgeranyl-2,3-dimethylbenzene-1,4-diol (R10710)

[Pathways]
- Ubiquinone and other terpenoid-quinone biosynthesis (map00130)
- Metabolic pathways (map01100)
- Biosynthesis of secondary metabolites (map01110)
- Biosynthesis of cofactors (map01240)

[Modules]
- Tocopherol/tocotorienol biosynthesis, homogentisate + phytyl/geranylgeranyl-PP => tocopherol/tocotorienol (M00112)

[Functional classification]
- Enzymes > 2. Transferases > 2.1  Transferring one-carbon groups > 2.1.1  Methyltransferases > 2.1.1.295  2-methyl-6-phytyl-1,4-hydroquinone methyltransferase

This ortholog is MPBQ/MSBQ methyltransferase.
KEGG ortholog K18534
EC: 2.1.1.295

[Genes in model organisms]
- Synechocystis sp. PCC 6803: sll0418

[Cross-references]
- GO: 0051741 0051742

[References]
- Shintani DK et al. The role of 2-methyl-6-phytylbenzoquinone methyltransferase in determining tocopherol composition in Synechocystis sp. PCC6803. FEBS Lett 511:1-5 (2002) doi:10.1016/S0014-5793(01)03223-9
